Mitochondrial function on HSC maintenance and ROS production
Stem cells and the impact of ROS signaling. Carolina L. Bigarella, et al. Development. 2014 Nov 15;141(22):4206-4218. PMC4302918, Fig. 4

Effects of mitochondrial function on HSC maintenance and ROS production. Mitochondria in hematopoietic stem cells (HSCs) are characterized as having an immature morphology with lower metabolic activity, as determined by lower ATP output, O2 consumption, total mass and membrane potential (ΔΨ) when compared with more differentiated cells. These attributes appear to be required for stem cell and especially for HSC maintenance. The balance between stem cell maintenance (green) and the loss of quiescence and self-renewal capacity (red) can be influenced by the abundance and activity of certain proteins (blue boxes). Knock out of the corresponding genes leads to disruption of normal mitochondrial status in stem cells and changes in ROS either by decreasing the function and health of the mitochondria (top), increasing mitochondria biogenesis (middle) or activating the mitochondria oxidative phosphorylation pathway (bottom). BIM, BCL2-like 11; DJ-1, Parkinson disease (autosomal recessive, early onset) 7 (PARK7); HIF, hypoxia-inducible factor; LKB1 (STK11), serine/threonine kinase 11; PDK, pyruvate dehydrogenase kinase; TSC1, tuberous sclerosis 1; UCP2, uncoupling protein 2.
